MNXR122868: 2-methylene-furan-3-one reductase

Reaction: NAD(P) + 4-hydroxy-2,5-dimethyl-furan-3(2H)-one = NAD(P)H + 4-hydroxy-5-methyl-2-methylenefuran-3(2H)-one
Not balanced or not checked.
Compounds:
- NAD(P) (MNXM137; metacycM:NAD-P-OR-NOP), C21H25N7O14P2*, charge -1, SMILES [*]O[C@@H]1[C@H](O)[C@@H](COP(=O)([O-])OP(=O)([O-])OC[C@H]2O[C@@H]([N+]3=CC=CC(C(N)=O)=C3)[C@H](O)[C@@H]2O)O[C@H]1N1C=NC2=C(N)N=CN=C21
- 4-hydroxy-2,5-dimethyl-furan-3(2H)-one (MNXM727073; chebi:76247), C6H8O3, charge 0, SMILES CC1=C(O)C(=O)C(C)O1
- NAD(P)H (MNXM162231; metacycM:NADH-P-OR-NOP), C21H26N7O14P2*, charge -2, SMILES [*]O[C@@H]1[C@H](O)[C@@H](COP(=O)([O-])OP(=O)([O-])OC[C@H]2O[C@@H](N3C=CCC(C(N)=O)=C3)[C@H](O)[C@@H]2O)O[C@H]1N1C=NC2=C1N=CN=C2N
- 4-hydroxy-5-methyl-2-methylenefuran-3(2H)-one (MNXM726035; chebi:76245), C6H6O3, charge 0, SMILES C=C1OC(C)=C(O)C1=O
EC numbers: 1.3.1.105 (2-methylene-furan-3-one reductase)

The same reaction in each source database:
- MetaCyc RXN-9563: furaneol + NAD(P)+ <= 4-hydroxy-5-methyl-2-methylene-3(2H)-furanone + NAD(P)H + H+
- ModelSEED rxn48328: 4-hydroxy-2,5-dimethyl-3(2H)-furanone + NAD-P-OR-NOP = H+ + NADH-P-OR-NOP + (2E)-ethylidene-4-hydroxy-5-methyl-3(2H)-furanone
